FCGR3A: pathway-derived functional interactions
Reactome functional interaction network. Organism: Homo sapiens.

FCGR3A acts on [activation, same complex, shared input] PIK3CA, PIK3R1.
FCGR3A acts on [activation] JAK2.
FCGR3A acts on [catalysis, same complex, shared input] VAV1, VAV2, VAV3.
FCGR3A acts on [catalysis] RAC1.
FCGR3A acts on and is acted on by [catalysis, same complex, shared input] CD247, CD3G, IGHG1, IGHG2, IGHG3, IGHG4, IGHV, IGHV1-2, IGHV1-46, IGHV1-69, IGHV2-5, IGHV2-70, IGHV3-11, IGHV3-13, IGHV3-23, IGHV3-30, IGHV3-33, IGHV3-48, IGHV3-53, IGHV3-7, IGHV3-9, IGHV4-34, IGHV4-39, IGHV4-59, IGHV7-81, IGKC, IGKV1-12, IGKV1-16, IGKV1-17, IGKV1-33, IGKV1-39, IGKV1-5, IGKV1D-12, IGKV1D-16, IGKV2-29, IGKV2-30, IGKV2D-28, IGKV2D-30, IGKV2D-40, IGKV3-11, IGKV3-15, IGKV3-20, IGKV3D-20, IGKV4-1, IGKV5-2, IGLC1, IGLC2, IGLC3, IGLC6, IGLC7, IGLV, IGLV1-40, IGLV1-44, IGLV1-47, IGLV1-51, IGLV2-11, IGLV2-14, IGLV2-23, IGLV2-8, IGLV3-1, IGLV3-19, IGLV3-21, IGLV3-25, IGLV3-27, IGLV6-57, IGLV7-43, PLCG1, PLCG2, SYK, V1-11, V1-13, V1-16, V1-20, V1-3, V1-5, V1-7, V1-9, V2-11, V2-15, V2-17, V2-19, V2-8, V3-2, V3-3, V3-4, V4-1, V4-2, V4-6, V5-1, V5-4, V5-6.
FCGR3A acts on and is acted on by [catalysis, shared input] FCGR1A, FCGR2A.
FCGR3A acts on and is inhibited (-) by [activation, inhibition] CDC25A.
FCGR3A is acted on by [catalysis] FGR, FYN, HCK, LYN, SRC, YES1.
FCGR3A is acted on by [expression control] NFKB1, STAT1.
FCGR3A is functionally linked, without direction, to [same complex, shared input] CRK, DOCK1, ELMO1, ELMO2, PIK3CB, PIK3R2.
FCGR3A is functionally linked, without direction, to [shared input] ACTR2, ACTR3, ARPC1A, ARPC1B, ARPC2, ARPC3, ARPC4, ARPC5, MYH2, MYO1C.